Curated chemical-gene interactions, Comparative Toxicogenomics Database
Organism: Rattus norvegicus

The compound results in increased phosphorylation of protein:
- Mapk1, Mapk3, Rps6ka1, Rps6kb1 (PMID 25192816)

The compound results in increased activity of protein:
- Casp8, Casp9 (PMID 25192816)
- Acox1 (PMID 12112309)

The compound results in increased expression of protein:
- Bcl2l1 (PMID 25192816)

The compound results in increased phosphorylation of protein alternative form:
- Rps6kb1 (PMID 25192816)

Interactions in context:
- [the compound co-treated with Diethylnitrosamine] results in decreased activity of CYP11A1 protein (PMID 12112309)
- [the compound co-treated with Diethylnitrosamine] results in decreased activity of CYP17A1 protein (PMID 12112309)

Effects on cell and tissue processes:
- the compound results in increased apoptotic DNA fragmentation, in Hepatocytes, Cells, Cultured (PMID 25192816)
- [the compound results in decreased chemical synthesis of Testosterone] which results in increased apoptotic process, in Testis, Spermatogonia (PMID 12112309)
- the compound results in increased apoptotic process, in Testis, Leydig Cells (PMID 12112309)
- the compound results in increased peptidase activator activity involved in apoptotic process, in Hepatocytes, Cells, Cultured (PMID 25192816)
- the compound results in increased positive regulation of p38MAPK cascade, in Hepatocytes, Cells, Cultured (PMID 25192816)

Compound: nodularin (MeSH C063998)
